RHEA:60384: apo-salmochelin esterase

Enzyme classification: EC 3.1.1.107, apo-salmochelin esterase
Equation: enterobactin + H2O = N-(2,3-dihydroxybenzoyl)-L-serine trimer
Left side:
- enterobactin [enterobactin(1−)]: CHEBI:77805; formula C30H26N3O15, charge -1; SMILES O=C(N[C@H]1COC(=O)[C@@H](NC(=O)c2cccc(O)c2O)COC(=O)[C@@H](NC(=O)c2cccc(O)c2O)COC1=O)c1cccc(O)c1[O-]
- H2O [water]: CHEBI:15377; formula H2O, charge 0; SMILES O
Right side:
- N-(2,3-dihydroxybenzoyl)-L-serine trimer: CHEBI:143020; formula C30H28N3O16, charge -1; SMILES O=C(N[C@@H](COC(=O)[C@H](COC(=O)[C@H](CO)NC(=O)c1cccc(O)c1O)NC(=O)c1cccc(O)c1O)C(=O)[O-])c1cccc(O)c1O
Reaction SMILES (left to right): O=C(N[C@H]1COC(=O)[C@@H](NC(=O)C2=CC=CC(O)=C2O)COC(=O)[C@@H](NC(=O)C2=C(O)C(O)=CC=C2)COC1=O)C1=CC=CC(O)=C1[O-].[H]O[H]>>O=C(N[C@@H](COC(=O)[C@H](COC(=O)[C@H](CO)NC(=O)C1=C(O)C(O)=CC=C1)NC(=O)C1=C(O)C(O)=CC=C1)C(=O)[O-])C1=C(O)C(O)=CC=C1
Status: approved, chemically balanced.
Cross-references: EcoCyc RXN-14477; MetaCyc RXN-14477; KEGG R12473

Enzymes curated in Swiss-Prot (1 proteins, 1 organisms):
- Escherichia coli O6:H1 (strain CFT073 / ATCC 700928 / UPEC): iroE, Apo-salmochelin esterase (A0A0H2V871; physiological direction left-to-right; experimental; PMID:16076215)

Literature: PMID:16076215
